Acetaminophen (part 1 of 6)
Rattus norvegicus, Comparative Toxicogenomics Database, MeSH D000082

Acetaminophen results in increased expression of mRNA:
- 2700097O09Rikl, 6430548M08Rikl, Aadat, Aamdc, Aars1, Aasdh, Abat, Abca1, Abca17, Abca3, Abca5, Abcb10, Abcb4, Abcb6, Abcc10, Abcd2, Abcf2, Abcg1, Abcg3l3, Abcg4, Abhd1, Abhd10, Abhd12, Abhd13, Abhd14a, Abhd17b, Abhd2, Abhd3, Abhd4, Abhd5, Abi3bp, Ablim2, Abraxas1, Abtb2, Abtb3, Acacb, Acad11, Acad8, Acadm, Acadsb, Acap3, Acbd4, Acer3, Acot13, Acot7, Acot8, Acox2, Acox3, Acoxl, Acp4, Acsl1, Acsl3, Acss2, Actl10, Actmap, Actn2, Actn3, Actr3b, Acvr2a, Ada, Mapda, Adam11, Adam15, Adam23, Adam8, Adam9, Adamts13, Adamts15, Adamts17, Adamts20, Adamts8, Adamts9, Adamtsl4, Adarb1, Adat1, Adck1, Adck2, Add3, Adgre4, Adgrl2, Adhfe1, Adissp, Adm, Ado, Adora2a, Adora2b, Adpgk, Adprs, Adra1a, Adra2a, Adra2b, Adrb2, Adss1, Adtrp, Aen, Aff3, Afg2a, Afmid, Agbl3, Agfg2, Ago3, Agpat5, Ahcyl2, Ahi1, Airim, Ak4, Akap17b, Akap8l, Akirin1, Akna, Aknad1, Akr7a2, Aktip, Alcam, Alg1, Alg2, Alg8, Alkbh5, Alkbh7, Aloxe3, Als2, Amacr, Amh, Amigo1, Amigo2, Amot, Anapc16, Angel1, Angpt2, Angptl4, Angptl6, Ank1, Ank2, Ankdd1a, Ankh, Ankmy1, Ankra2, Ankrd1, Ankrd10, Ankrd13a, Ankrd13d, Ankrd24, Ankrd26, Ankrd34b, Ankrd35, Ankrd40, Ankrd42, Ankrd50, Ankrd6, Anks3 (PMID 33387578)
- Anks6, Ano10, Ano3, Aoc3, Ap1s2, Ap1s3, Ap3b2, Ap3m2, Apaf1, Apba1, Apbb3, Apcdd1, Apcdd1l, Aplf, Apobec1, Apom, Appl2, Aptx, Aqp11, Arc, Arhgap12, Arhgap20, Arhgap26, Arhgap27, Arhgef10, Arhgef11, Arhgef3, Arid3b, Arid3c, Arid4a, Arid5a, Arih1, Ark2n, Arl15, Arl16, Arl5a, Arl5b, Arl6ip1, Arl6ip6, Armc2, Armcx5, Armh4, Arrb2, Arrdc2, Arrdc3, Arrdc4, Arsa, Arsl, Arvcf, Asah2, Asap3, Asb1, Asnsd1, Aspg, Asph, Asrgl1, Ass1, Atad2, Atad5, Atcay, Atf3, Atf5, Atf6, Atg12, Atg16l2, Atg9a, Atl1, Atosb, Atox1, Atp10d, Atp11a, Atp1b1, Atp1b2, Atp1b3, Atp23, Atp2a2, Atp2a3, Atp2c2, Atp6v0a1, Atp6v1b2, Atp6v1d, Atp6v1f, Atp8a1, Atp8a2, Atpaf2, Atxn2l, Atxn7, Aunip, Aup1, Aurkb, Auts2, B3galnt2, B3galt1, B3galt5, B3gnt2, B3gnt4, B3gnt6, Qtgal, B4galnt1, B4galnt3, B4galt3, B4galt7, B4gat1, Bacc1, Bace2, Bag1, Bahcc1, Bahd1, Baiap2, Banp, Bard1, Bbip1, Bbln, Bbs1, Bbs4, Bcat1, Bckdhb, Bcl10, Bcl11b, Bcl2, Bcl2l11, Bcl6, Bcl7b, Bcorl1, Bcr, Bcs1l, Bdkrb2, Bean1, Begain, Bend7, Bex1, Bex2, Bex3, Bik, Bin1, Birc2, Blcap, Blm, Bloc1s2, Bltp3a, Bmp2, Bmp2k, Bmp8a, Bmper, Bmyc, Bnip1, Bola1, Bola3, Borcs5, Borcs6 (PMID 33387578)
- Bpnt1, Brap, Brca1, Brca2, Brd2, Bri3, Brinp2, Brme1, Brwd3, Bsn, Btbd10, Btbd2, Btd, Btg1, Bud31, C10h17orf58, C11h21orf91, C11h3orf70, C12h12orf76, C13h1orf53, C15h8orf58, C17h6orf52, C17h7orf25, C18h18orf32, C1galt1, C1h10orf88, C1h11orf24, C1h11orf42, C1h19orf47, C1h19orf81, C1ql1, C20h6orf136, C2cd2, C2cd2l, C2h4orf33, C2h4orf46, C2h5orf22, C5h1orf159, C5h1orf174, C5h1orf216, C5h1orf50, C7h12orf56, C7h19orf25, C7h22orf23, Prmt2ip, C8h15orf61, Caap1, Cabp1, Cacfd1, Cachd1, Cacna1b, Cacna1c, Cacna1h, Cacna2d2, Cadm2, Calhm4, Camk1d, Camk2b, Camk2g, Camk2n1, Camk2n2, Camk4, Camkk1, Camsap2, Camsap3, Camta1, Cant1, Cap2, Capn10, Capn7, Caprin2, Carhsp1, Carmil3, Carns1, Cars1, Golm2, Caskin1, Castor2, Catsperd, Cbarp, Cblb, Cbr3, Cbx2, Cbx4, Cby1, Cc2d1b, Ccdc112, Ccdc124, Ccdc126, Ccdc127, Ccdc13, Ccdc134, Ccdc14, Ccdc142, Ccdc15, Ccdc150, Kash5, Ccdc157, Ccdc177, Ccdc18, Ccdc180, Ccdc32, Ccdc34, Ccdc61, Ccdc62, Ccdc66, Ccdc78, Ccdc82, Ccdc93, Cfap184, Ccer2, Ccm2l, Ccn1, Ccn2, Ccne1, Ccne2, Ccnh, Ccnl1, Ccno, Ccnyl1, Ccr9, Ccrl2, Ccsap, Ccser2, Cct6b, Cd109, Cd27, Cd274, Cd320, Cd44, Cd55, Cd68, Cd7, Cd80, Cd99, Cdan1, Cdc25c, Cdc37l1, Cdc42se2, Cdc45, Cdc6, Cdc7, Cdca5, Cdh18, Cdh24, Cdhr1, Cdhr2, Cdk13, Cdk2, Cdk2ap2 (PMID 33387578)
- Cdk5r1, Cdk5r2, Cdk5rap1, Cdkal1, Cdkl1, Cdkl2, Cdkl5, Cdkn2aip, Cdpf1, Cdr2, Cdr2l, Cds2, Cdt1, Cdyl, Cdyl2, Cebpa, Cebpg, Celf5, Cemip2, Cenph, Cenpi, Cenpk, Cenpm, Cenpn, Cenpt, Cenpu, Cep104, Cep126, Cep131, Cep164, Cep170b, Cep295, Cep350, Cep57, Cep57l1, Cep72, Cep76, Cep78, Cep83, Cep85, Cep85l, Cers6, Ces2, Ces2c, Ces2g, Cfap100, Cfap157, Cfap20, Cfap20dc, Cfap410, Cfap43, Cfap96, Cfap97, Cfp, Cgrrf1, Chaf1a, Chaf1b, Chchd7, Chic2, Chn1, Chodl, Chp1, Chpf, Chrm3, Chrm4, Chrna5, Chrne, Chst10, Chst12, Chst2, Chst3, Chst7, Chst8, Chsy3, Chtf18, Ciao2b, Ciart, Cib1, Cisd1, Cisd3, Cit, Cited1, Ckb, Cklf, Ckm, Ckmt1, Clba1, Clcc1, Clcn3, Clcn5, Clcn7, Cldn12, Cldn20, Cldn23, Cldn4, Cldnd1, Clec4m, Clgn, Clhc1, Clk1, Clk2, Clk3, Clk4, Clmn, Cln8, Clptm1, Clspn, Clstn3, Clybl, Cmc1, Cmc2, Cmip, Cmtm4, Cmtm6, Cmtm8, Cmtr2, Cndp1, Cnga1, Cnih2, Cnksr3, Cnn1, Cnnm2, Cnnm3, Cnnm4, Cnot4, Cnot6l, Cnst, Cntd1, Cntfr, Cntn1, Cntn2, Cntrob, Coasy, Cog2, Col11a2, Col15a1, Col20a1, Col23a1, Col27a1, Col5a3, Col7a1, Comp, Coprs, Coq10a, Coq2, Coq3, Coq5, Coq7, Coq8a, Coro1a (PMID 33387578)
- Coro7, Cotl1, Cox10, Cox11, Cox17, Cox18, Cox19, Cox4i2, Cox7a1, Cpe, Cpeb2, Cpeb4, Cplane1, Cpm, Cpped1, Cpsf4, Cpt1b, Cpt1c, Cptp, Crabp1, Cramp1, Creb3l2, Creb5, Crebl2, Creld2, Crim1, Crlf1, Crocc, Crtac1, Cry1, Cry2, Crybg3, Csgalnact1, Csgalnact2, Csnk1e, Cspg5, Csrnp1, Csrnp2, Csrp2, Ctbs, Cth, Ctnnbip1, Ctns, Ctr9, Ctrb1, Ctsf, Cutc, Cx3cl1, Cxcl10, Cxcl14, Cxcr4, Cyb5d2, Cyb5r1, Cyb5rl, Cycs, Cyp11a1, Cyp20a1, Cyp24a1, Cyp26b1, Cyp27b1, Cyp2j10, Cyp2r1, Cyp2s1, Cyp2u1, Cyp3a62, Cyp46a1, Cyp4f17, Cyp4f37, Cyp4f39, Cyp4f5, Cyp4v3, Cyren, Cystm1, Cyth1, Cyth3, Daam1, Daglb, Dbt, Dcaf15, Dcaf6, Dcaf7, Dcakd, Dcbld1, Dck, Dclk2, Dclre1b, Dcp1b, Dcp2, Dcst1, Dctpp1, Dcun1d2, Dcun1d4, Dcxr, Dda1, Ddb2, Ddhd1, Ddi2, Ddias, Ddx59, Decr2, Degs1, Dennd11, Dennd2c, Dennd5b, Dennd6a, Depdc7, Dera, Derl3, Desi1, Desi2, Dexi, Dffa, Dgat1, Dgat2, Dgcr6, Dgkd, Dgke, Dgkh, Dgkk, Dgkq, Dgkz, Dglucy, Dhcr7, Dhdh, Dhfr, Dhrs11, Dhrs13, Dhrs3, Dhx32, Diablo, Diaph3, Dis3l2, Disp2, Dkk3, Dlc1, Dlgap2, Dlgap3, Dlgap4, Dll4, Dlx2, Dmac2l, Dmrt2, Dmrt3, Dmxl1, Dnaaf1, Dnaaf2, Dnaaf3, Dnaaf8, Dnah5, Dnah6 (PMID 33387578)
- Dnah9, Dnai4, Dnajb2, Dnajb5, Dnajb9, Dnajc1, Dnajc16, Dnajc18, Dnajc27, Dnajc28, Dnajc9, Dnal4, Dner, Dnhd1, Dnmbp, Dnmt3b, Dnph1, Doc2g, Dock3, Dock6, Dock9, Dok1, Dok4, Dok5, Donson, Dot1l, Dpf1, Dpf3, Dph2, Dph3, Dpm2, Dpy19l1, Dpyd, Dpysl5, Dqx1, Dram1, Drc3, Drosha, Dsn1, Dtd2, Dtl, Dtymk, Dusp10, Dusp14, Dusp14l1, Dusp2, Dusp29, Dusp3, Dusp7, Dusp8, Dxo, Dym, Dync1i1, Dync1li1, Dync2i2, Dynll1, Dynll2, Dynlt1, Dynlt3, Dynlt4, Dyrk3, Dysf, Dzank1, Dzip1, Dzip3, E2f1, E2f3, E2f8, Eaf1, Eaf2, Ebf1, Ebf3, Mapre3, Ecel1, Ecm1, Eda, Eda2r, Edn1, Edrf1, Eea1, Eef1a2, Eef1akmt4, Eefsec, Eeig2, Eepd1, Efcab6, Efcc1, Efhd1, Efna2, Efr3a, Efr3b, Efs, Egfl7, Egfr, Egr2, Egr3, Egr4, Ehd1, Ehd4, Ehhadh, Ei24, Eid2, Eif1, Eif1b, Eif2ak2, Eif2d, Eif4e3, Eif5a2, Elapor1, Elavl2, Elavl3, Elf3, Ell, Elmod1, Elmod2, Elof1, Elovl2, Elovl4, Emc1, Emc4, Emc9, Eme1, Emilin3, Eml4, Eml5, Eml6, Endog, Engase, Enho, Enkd1, Eno2, Eno4, Enox2, Ensa, Entpd4, Entpd6, Eola1, Eomes, Epas1, Hlf, Epc1, Epha10, Epha2, Epha4, Epha7, Ephb2, Ephb3, Ephb6, Ephx2, Epop, Erbb2, Erbb3 (PMID 33387578)
- Erc1, Ercc2, Ercc5, Ercc6, Ercc6l2, Ercc8, Erfe, Erich1, Erich4, Ermard, Ern1, Ero1b, Esco2, Esrra, Ethe1, Etnk1, Ets2, Etv3, Etv5, Evl, Evpl, Exoc4, Exog, Exosc2, Exosc6, Ext1, Ext2, Extl1, Eya2, F10, Fa2h, Faap24, Fabp5, Fadd, Fads3, Fads6, Faim, Fam111a, Fam117a, Siral1, Niban1, Fam131a, Fam131c, Fam133b, Fam13a, Fhip1a, Fam161b, Fam163a, Fam167a, Fam171b, Antkmt, Fam177a1, Fam20a, Fam20b, Fam20c, Fam216a, Fam219a, Fam220a, Fam221a, Fam222a, Fam229b, Fam234b, Fam241a, Fam50a, Fam53a, Fam53c, Dipk1a, Fam76a, Fam78a, Sack1b, Lratd1, Fam89a, Fam89b, Fan1, Fanca, Fancc, Fance, Fancf, Fancm, Farp2, Fas, Fastk, Fastkd3, Fat1, Fat4, Fbln1, Fbln5, Fbln7, Fbrsl1, Fbxl15, Fbxl16, Fbxl21, Fbxl4, Fbxl7, Fbxo10, Fbxo15, Fbxo2, Fbxo33, Fbxo34, Fbxo4, Fbxo41, Fbxo42, Fbxo43, Fbxo46, Fbxo47, Fbxo48, Fbxo9, Fbxw5, Fbxw7, Fcgbp, Fcgr1a, Fchsd1, Fchsd2, Fech, Fem1a, Fem1b, Fen1, Fer1l6, Fez1, Fgf11, Fgf13, Fgf9, Fgfbp3, Fgfr1, Fgfr2, Fgfr3, Fgfrl1, Fggy, Fhip1b, Fhl2, Fhl3, Filip1l, Fitm2, Fkbp3, Fkrp, Fktn, Flcn, Flnb, Flrt3, Flt1, Flt4, Flvcr1, Flvcr2, Fmc1, Fnbp1, Fndc3c1, Fnip2, Fos, Fosb, Fosl1 (PMID 33387578)
- Foxa1, Foxc1, Foxd1, Foxd2, Foxk1, Foxk2, Foxn1, Foxo1, Foxp3, Foxred2, Frat2, Frmd5, Frmd6, Frmpd1, Fryl, Fsbp, Fstl3, Fundc2, Fyn, Fzd3, Fzd5, Fzd7, Fzd8, Fzd9, G3bp2, Gabbr2, Gabra4, Gadd45g, Gale, Galm, Galns, Galnt11, Galnt13, Galnt15, Galnt18, Galnt2, Galnt3, Gamt, Gan, Garem2, Garin1b, Garin5a, Gart, Gas2, Gas2l1, Drc4, Gatad1, Gatd3a, Gatm, Gbp4, Gbx1, Gbx2, Gcdh, Gch1, Gdap2, Gdf11, Gdf15, Gdpd5, Gemin2, Gemin5, Gemin7, Gemin7l1, Gen1, Gfer, Gfm2, Gfod1, Gfpt1, Gfra4, Gfy, Gga2, Ggh, Ggn, Ghdc, Ghitm, Gins3, Gins4, Gja3, Gja4, Gk, Glb1l2, Glcci1, Glce, Gldc, Glis1, Glmn, Glo1, Glrb, Glrx, Glrx5, Gls2, Gltp, Glyctk, Gmnc, Gmnn, Gmpr, Gna11, Gna12, Gna13, Gnaz, Gnb1l, Gnb5, Gng7, Gnpda2, Gnptg, Golm1, Gp1ba, Gpaa1, Gpatch11, Gpatch2, Gpatch2l, Gpbp1l2, Gpc1, Gpc2, Gpc4, Gpi, Gpld1, Gpn2, Gpr137, Gpr137b, Gpr137c, Gpr153, Gpr155, Gpr157, Gpr165, Ackr5, Gpr19, Gpr37l1, Gpr63, Gphra, Gprc5b, Gpsm1, Gramd1a, Gramd1c, Grb7, Grcc10, Greb1l, Grhpr, Gria3, Grik2, Grip1, Grn, Gsc, Gsg1, Gstm4, Gsto1, Gsto2, Gtf2a1, Gtf2b, Gtf2h4, Gtpbp1 (PMID 33387578)
- Gtpbp3, Gtpbp6, Gtse1, Gucd1, Gxylt1, Gyg1, H1f1, H1f10, H2ac18, H2aj, H2az1, H3c1, H3c10, H3f3b, H4f3, Habp4, Hacd2, Hace1, Hadh, Hadhb, Hagh, Hap1, Hapln2, Hapln3, Hapstr1, Harbi1, Haus1, Haus3, Haus4, Haus5, Haus6, Hba-a2, Hbegf, Hcar2, Hck, Hcn2, Hcn4, Hdac4, Hdac5, Hdac6, Hdgfl2, Hdhd2, Hdhd5, Heatr3, Hebp1, Helb, Helq, Helz2, Hemk1, Hepacam, Herc3, Herc6, Herpud1, Herpud2, Hes6, Hexb, Hexd, Hexim1, Hey1, Hey2, Hhex, Hic1, Hid1, Higd1a, Hinfp, Hint3, Hip1r, Hist1h3b, Hist2h2aa2, Hivep1, Hivep3, Hk2, Hmcn1, Hmg20b, Hmga1, Hmgb3, Hmgcl, Hmox2, Homer1, Hook2, Hoxa5, Hoxb13, Hoxb4, Hoxb9, Hoxd1, Hpcal1, Hpf1, Hps4, Hras, Hrob, Hs1bp3, Hs3st3b1, Hs3st5, Hs3st6, Hs6st3, Hscb, Hsd11b2, Hsd17b1, Hsd17b8, Hsdl1, Hsdl2, Hsf1, Hsf2, Hsf4, Hspa12a, Hspa14, Hspa4l, Hspa5, Hspb6, Htr3a, Htt, Hyal1, Hycc1, Hycc2, Hykk, Iba57, Icam4, Icam5, Icmt, Icoslg, Id4, Idh1, Idi1, Idnk, Iffo1, Ifi27l2a, Ifit3, Ifngr1, Ift140, Ift20, Ift25, Ift27, Ift88, Igf1r, Igfbp7, Igsf23, Igsf9b, Ikzf2, Ikzf5, Il11, Il15ra, Il17ra, Il17rd, Il1a, Il33, Il7, Immp1l, Imp4, Impa2, Impact (PMID 33387578)
- Bpnt2, Impdh1, Impdh2, Ina, Inafm1, Ing1, Ing2, Inip, Inka1, Inka2, Inpp4a, Inpp5b, Insl3, Insr, Insyn1, Ints1, Ints11, Ints13, Ints6l, Ints7, Intu, Ipmk, Ipp, Iqcc, Drc10, Iqgap3, Iqub, Irak2, Irf2, Irf2bp2, Irf3, Irf7, Irf8, Irs2, Irx2, Irx5, Isca1, Iscu, Isg15, Islr2, Itga2b, Itga7, Itgax, Itpk1, Itpka, Itpr1, Itprid2, Itsn1, Ivd, Ivns1abp, Izumo4, Jag1, Jak3, Jam3, Jaml, Jcad, Jdp2, Jmjd7, Jmjd8, Josd2, Jund, Kank3, Kansl3, Kars1, Kat8, Kbtbd6, Kbtbd8, Kcnab2, Kcnab3, Kcnc3, Kcng3, Kcnh4, Kcnj14, Kcnj2, Kcnj4, Kcnj9, Kcnk1, Kcnk12, Kcnk3, Kcnk5, Kcnn3, Kcns3, Kcnt1, Kctd13, Kctd19, Kctd3, Kctd6, Kctd7, Kdm1b, Kdm2b, Kdm4b, Kdsr, Khdrbs2, Khk, Kiaa0930, Kiaa1328, Kiaa1549, Kiaa1614, Kiaa1958, 2510039O18Rikl, Kics2, Kif13b, Kif18b, Kifbp, Kif21a, Kif21b, Kif24, Kif26b, Kif27, Kif5c, Kif6, Kirrel2, Kiss1r, Kit, Kitlg, Klc4, Klf15, Klf16, Klf2, Klf4, Klf5, Klf9, Klhdc1, Klhl11, Klhl12, Klhl15, Klhl18, Klhl21, Klhl22, Klhl26, Klhl28, Klhl32, Klhl40, Klhl7, Klhl8, Kmt5c, Kntc1, Kpna5, Krtap3-3, Kxd1, Kyat3, L2hgdh, L3hypdh, Lactb, Lama3, Large1, Larp1b, Larp1bl, Larp4b, Las1l (PMID 33387578)
- Layn, Lbx1, Lcat, Lcmt1, Lcn12, Lcn3, Lcp1, Lctl, Ldaf1, Ldlrad1, Ldlrap1, Lemd2, Letmd1, Lgi2, Lgmn, Lhfpl2, Lhfpl4, Lhfpl6, Lhx2, Lif, Lifr, Lig1, Lig4, Limd2, Limk1, Lin37, Lin54, Lin7b, Lins1, Lipa, Lipg, Litaf, Llgl2, Lmf1, Lmf2, Lmnb2, Lmo1, Lmo4, Lmtk2, Lmx1b, Lnpk, Loxl2, Loxl4, Lpl, Lpxn, Lrch4, Lrig1, Lrig2, Lrig3, Lrp11, Lrp12, Lrp3, Lrp8, Lrpap1, Lrr1, Lrrc10b, Lrrc15, Lrrc20, Lrrc24, Lrrc28, Lrrc40, Lrrc51, Lrrc56, Lrrc57, Lrrc58, Lrrc63, Lrrc71, Lrrc73, Lrrc8a, Lrrc8b, Lrriq3, Lrrn3, Lrsam1, Lta4h, Ltk, Lto1, Lypd1, Lyplal1, Lyrm1, Lyrm7, Lyrm9, Lyset, Lzts1, Lzts3, Mad2l1, Mad2l2, Mafa, Mafb, Mafg, Mafk, Magi3, Mak16, Malt1, Man1a1, Man1a2, Man1b1, Man1c1, Man2a1, Manea, Manf, Map1lc3a, Map2, Map2k2, Map2k3, Map2k4, Map3k13, Map3k14, Map3k2, Map3k4, Map3k9, Map7d2, Mapk1, Mapk14, Mapk1ip1, Mapk8, Mapk8ip3, Mapk9, Mapkbp1, Marchf3, Mars2, Mast1, Mast3, Mast4, Matn2, Mavs, Mbd6, Mblac2, Mboat1, Mcam, Mcat, Mccc1, Mcee, Mcf2, Mcf2l, Mcm10, Mcm8, Mcm9, Mcmdc2, Mcoln1, Mcph1, Mcrip1, Mcu, Mcur1, Mdga1, Meaf6, Mecr, Med22, Med31, Mef2b, Megf9 (PMID 33387578)
- Mei1, Meis2, Meis3, Melk, Mepce, Mertk, Mest, Metrn, Metrnl, Mettl15, Mettl22, Mettl25b, Mettl27, Mex3b, Mfap3l, Mff, Mfsd11, Slc68a1, MFSD14A, Slc60a1, Slc60a2b, Mgat4a, Mgat4e, Mgat5, Mgll, Mgme1, Mgp, Mia2, Micall1, Micall2, Micu1, Mideas, Mien1, Mier2, Mif4gd, Miga2, Mindy3, Mipol1, Mis12, Mitf, Mknk1, Mknk2, Mlf1, Mlf2, Mllt3, Mlxip, Mlycd, Mmaa, Mmgt1, Mmp15, Mmp17, Mms22l, Mmut, Mnd1, Mnx1, Mob2, Mob3a, Mocos, Mogat1, Mogs, Mok, Morn5, Mospd1, Moxd1, Mpc1, Mphosph9, Mpp3, Pals2, Mpp7, Mpv17, Mpv17l, Mpv17l2, Mpzl1, Mreg, Mrgprg, Mrm1, Mrnip, Mroh8, Mrpl14, Mrpl28, Mrpl42, Mrpl43, Mrpl46, Mrps10, Mrps18b, Mrps24, Mrps26, Mrps34, Mrs2, Msantd1, Msantd5, Msh5, Msra, Mt1a, Mt3, Mtbp, Mtcl1, Mtcl3, Mterf3, Mtfr1, Mtg1, Mthfsd, Mtmr10, Mtr, Mtres1, Mtrfr, Mtrr, Mtss2, Mturn, Muc1, Pwwp3b, Mus81, Mxd1, Mxi1, Mybl1, Mybl2, Mybpc2, Myl6l2, Mylip, Mylk, Myo10, Myo1b, Myo1f, Myo6, Myorg, Myrip, N4bp3, Naa40, Naaladl1, Nabp1, Nadsyn1, Naga, Naglt1, Nalf2, Nanos1, Napb, Napepld, Narf, Nars2, Nat1, Nat2, Nat8b, Nat8l, Nat9, Natd1, Nav2, Naxd, Nbeal1, Ncam2, Ncapd3 (PMID 33387578)
- Ncapg, Ncapg2, Ncaph, Ncaph2, Nceh1, Nckipsd, Ncoa3, Ncoa7, Ndc1, Ndel1, Ndfip2, Ndor1, Ndrg3, Ndrg4, Ndst3, Ndufa11, Ndufa12, Ndufa6, Ndufa7, Ndufaf7, Ndufb10, Ndufv3, Neb, Nebl, Necab3, Necap2, Nectin1, Nectin3, Nedd1, Nefl, Neil3, Nek11, Nek7, Nell2, Nemp1, Neto2, Neu1, Neu3, Neurl3, Neurod4, Nexn, Nfatc1, Nfe2l3, Nfil3, Nfkb2, Nfkbia, Nfkbie, Nfkbil1, Nfs1, Nfu1, Nfya, Nfyb, Ngly1, Nhej1, Nhlrc1, Niban3, Nicol1, Nid2, Nin, Ninj1, Ninj2, Nipal1, Nipal4, Nit2, Nkd1, Nkd2, Nkiras1, Nkiras2, Nkpd1, Nkx2-4, Nkx6-1, Nlgn2, Nlk, Nlrp4, Nmb, Nme4, Nme5, Noa1, Noct, Nog, Nomo1, Nop10, Nos1ap, Notch1, Nova2, Noxa1, Npc1, Npffr1, Nphp3, Nphp4, Nppb, Nppc, Npr2, Nprl3, Nptn, Nptxr, Nr1d1, Nr1d2, Nr3c2, Nr4a1, Nr4a2, Nr4a3, Nr5a2, Nrarp, Nrbp1, Nrbp2, Nrcam, Nrg1, Nrg2, Nrip1, Nrip3, Nrn1, Nsf, Nsg1, Nsg2, Nsl1, Nsmf, Nsun6, Nt5c2, Nt5c3a, Nt5dc2, Nt5dc3, Nt5e, Nt5m, Ntaq1, Ntn1, Ntng2, Nudt1, Nudt13, Nudt16, Nudt17, Nudt6, Nudt7, Nudt8, Nudt9, Nup35, Nup42, Nupr1, Nupr2, Nxf1, Nxnl1, Nxnl2, Nxpe1, Nxph3, Nxph4, Nxt1, Nxt2, Nyap1, Oard1, Oas1a (PMID 33387578)
- Oas1g, Oas1i, Oat, Oaz2, Ocel1, Odad1, Odf2l, Ogdhl, Ogfod1, Ogfrl1, Olfm1, Olig2, Oma1, Onecut1, Opn3, Optn, Orai1, Orai3, Orc1, Orc2, Orc6, Ormdl3, Osbp2, Osbpl10, Osbpl11, Osbpl6, Osbpl8, Oser1, Osgepl1, Osgin2, Osr2, Ostf1, Ostm1, Otub2, Otud1, Otud3, Otulinl, Oxct1, P2rx2, P2rx4, P2rx5, P2ry1, P2ry4, Pabir1, Pabir2, Pabpc1, Pabpc4, Padi2, Paf1, Paip2b, Pak2, Palb2, Pam16, Panx1, Paox, Papss1, Paqr4, Paqr9, Pard3b, Pard6a, Parm1, Parpbp, Pars2, Pask, Pax1, Pax2, Pax9, Paxip1, Pbk, Pbx3, Pbx4, Pc, Pcbp3, Pcdh10, Pcdh17, Pcdh19, Pcdh20, Pcdh9, Pced1a, Pcgf5, Pclaf, Pclo, Pcmt1, Pcmtd1, Pcnt, Pcsk1n, Pcsk5, Pcsk7, Pcyox1, Pcyt2, Pdcd2l, Pde2a, Pde3b, Pde5a, Pdgfa, Pdik1l, Pdk2, Pdk4, Pdlim1, Pdlim7, Pdp1, Pdpk1, Pdrg1, Pdss1, Pdss2, Pdx1, Pdxk, Pdxkl1, Pdxp, Pdzd8, Pea15, Peak1, Pebp1, Peg3, Peli1, Peli3, Per1, Pex10, Pex11g, Pex16, Pex6, Pex7, Pfkfb1, Pfkfb3, Pgam2, Pgap1, Pgap6, Pgbd5, Pglyrp1, Pglyrp2, Pgm2l1, Pgm3, Pgp, Pgrmc1, Phaf1, Phc2, Pheta1, Phf1, Phf20l1, Phf21b, Phf7, Phkg1, Phlda2, Phlda3, Phlpp1, Phospho1, Phospho2, Phtf2, Phyhipl, Pi4k2a (PMID 33387578)
- Pi4k2b, Pias3, Pid1, Pidd1, Piezo2, Piga, Pigf, Pigg, Pigh, Pigl, Pigo, Pigq, Pih1d1, Pik3ap1, Pik3c2a, Pik3cb, Pik3r1, Pik3r3, Pik3r5, Pikfyve, Pim1, Pim2, Pim3, Pin1, Pinlyp, Pinx1, Pip4k2c, Pip4p1, Pip5k1b, Pip5k1c, Pip5kl1, Pithd1, Pitpnm1, Pitrm1, Pitx2, Pitx3, Pkd1, Pkmyt1, Pknox1, Pknox2, Pkp3, Pkp4, Pla2g15, Pla2g2e, Pla2g4b, Pla2g4f, Plag1, Plbd2, Plcb1, Plcb4, Plcd4, Plcl1, Plcxd2, Pld3, Plekha3, Plekha5, Plekhb1, Plekhg4, Plekhh1, Plekhh2, Plekhm1, Plekhm2, Plekhm3, Plekhn1, Plekho2, Plet1, Plk2, Plk5, Pllp, Plod1, Plpp3, Plppr2, Pls1, Plxna2, Plxnc1, Plxnd1, Pmaip1, Pmel, Pmepa1, Pmm1, Pmpca, Pms1, Pnldc1, Pnpla3, Pnpla4, Pnpla8, Poc1a, Poc5, Podxl2, Pofut1, Pola1, Pold1, Pold2, Pold3, Pole, Pole2, Pole4, Polh, Polq, Polr1e, Polr2a, Polr2d, Polr2h, Polr2i, Polr2k, Pomgnt2, Pot1, Pou5f1, Ppara, Ppard, Ppargc1b, Ppat, Ppcdc, Ppef1, Ppfia3, Ppfia4, Ppic, Ppif, Ppil6, Ppm1b, Ppm1d, Ppm1e, Ppm1j, Ppm1k, Ppm1l, Ppp1r15b, Ppp1r16b, Ppp1r2, Ppp1r3c, Ppp2r3a, Ppp2r3b, Ppp2r5b, Ppp3ca, Pqbp1, Slc66a1, Pradc1, Prdm1, Prdm13, Prdm2, Prdm9, Prex1, Prim1, Prim2, Prkaa1, Prkaa2, Prkab2, Prkar2b, Prkca, Prkch, Prkd1 (PMID 33387578)
- Prkrip1, Prnd, Prok2, Prokr1, Prokr2, Prom2, Proser2, Prp2l1, Prpf4, Prpsap1, Prpsap2, Prr32, Prrt4, Prss36, Prss53, Prss56, Prx, Prxl2a, Prxl2b, Psap, Psd, Psg19, Psmb6, Psmc3ip, Psmd8, Psmg4, Psph, Ptch1, Pten, Ptger3, Ptger4, Ptges, Ptgr1, Ptgr3, Ptp4a1, Ptp4a3, Ptpdc1, Ptpn18, Ptpn23, Ptpn4, Ptpn7, Ptpra, Ptpre, Ptprj, Ptprm, Ptprn, Ptprr, Ptpru, Ptrh1, Purg, Pus7, Pvr, Pxdc1, Pxmp2, Pxylp1, Pycard, Pygb, Qdpr, Qsox1, Qsox2, R3hdm1, Rab11fip2, Rab11fip3, Rab11fip4, Rab15, Rab20, Rab21, Rab39a, Rab3a, Rab3il1, Rab3ip, Rab40b, Rab40c, Rab43, Rab9b, Rabgef1, Rabggtb, Rac3, Rad1, Rad23a, Rad51, Rad51ap2, Rad51c, Rad52, Rad54b, Rad54l, Rad9a, Rad9b, Radil, Raet1e, Raet1ll1, Rai2, Ralgapa2, Ralgds, Ranbp10, Ranbp17, Ranbp9, Rap1gap, Rap1gap2, Rap2b, Rapgef2, Rapgef5, Rapgef6, Raph1, Rasa2, Rasa3, Rasa4, Rasal2, Rasd1, Rasd2, Rasgef1b, Rasgrp1, Rasl10a, Rasl11b, Rassf1, Rassf3, Rassf7, Rassf8, Raver2, Rb1, Rbl1, Rbm11, Rbm15, Rbm28, Rbm38, Rbmx2, Rbpms2, Rc3h2, Rcan1, Rcan2, Rcan3, Rccd1, Rchy1, Rcn2, Rdh10, Rdh14, Rdh16, Rdm1, Reck, Recql4, Reep1, Reep2, Reep4, Rela, Relt, Retreg3, Retsat, Rev1, Rexo5, Rfc2 (PMID 33387578)
- Rfc3, Rfc5, Rfesd, Rfk, Rflna, Rfx2, Rfxap, C9orf72, Rgl3, Rgmb, Rgs10, Rgs16, Rgs17, Rgs9, Rhbdd2, Rhbdf2, Rhbdl1, Rhbdl3, Rhob, Rhobtb2, Rhod, Rhot2, Rhov, Rhpn1, Ric1, Rimkla, Rims2, Rims3, Rims4, Rin1, Ring1, Riok3, Ripk1, Ripk2, Ripk4, Rita1, Rlig1, Rmc1, Rmdn1, Rmdn3, Rmi1, Rmi2, Rmnd5a, Rnasek, Rnaset2, Rnf103, Rnf122, Rnf126, Rnf14, Rnf146, Rnf149, Rnf152, Rnf157, Rnf169, Rnf170, Rnf181, Rnf182, Rnf187, Rnf19a, Rnf19b, Rnf207, Rnf227, Rnf24, Rnf32, Rnf34, Rnf38, Rnf44, Rnf8, Rnft1, Rnft2, Rnpc3, Robo1, Rogdi, Ropn1l, Rora, Rorb, Rp9, Rpa1, Rpa2, Rpap2, Rpl12, Rpl15l1, Rpp21, Rprml, Rps20, Rps4x, Rps4x-ps9, Rps6ka2, Rps6ka5, Rps6kb2, Rpusd1, Rpusd2, Rpusd3, Rraga, Rras, Rras2, Rrm1, Rrm2b, Rsad2, Rskr, Rsph3, Rsph9, Rsrc2, Rsrp1, RT1-A, RT1-A1, RT1-A2, RT1-A3, RT1-CE1, RT1-CE10, RT1-CE12, RT1-CE15, RT1-CE16, RT1-CE3, RT1-CE4, RT1-CE7, RT1-DMa, Rtkn2, Rtn1, Rtn3, Rtn4ip1, Rtn4r, Rtn4rl1, Rttn, Rufy3, Rundc3b, Runx1, Rusf1, Rwdd2a, Rxrb, Rybp, S1pr1, Sac3d1, Sacm1l, Sall3, Samd10, Samd8, Samhd1, Samtor, Sap130, Sap18-ps1, Saraf, Sarm1, Sars1, Sat1, Sbf1, Sbk1, Scai, Scamp3, Scand1 (PMID 33387578)
- Scap, Scd4, Scel, Scg5, Scin, Sclt1, Scly, Scml2, Scn1b, Scn5a, Scn7a, Scn8a, Scoc, Scpep1, Scrib, Scube1, Sdc2, Sdc3, Sdcbp2, Sdf2l1, Sdhaf3, Sec14l2, Sec14l5, Sec16a, Secisbp2, Secisbp2l, Sel1l3, Sele, Sema4a, Sema4f, Sema4g, Sema5b, Sema6a, Sema6b, Sema6c, Sema7a, Senp2, Senp8, Septin6, Serac1, Sergef, Serhl2, Serinc2, Serinc4, Serinc5, Serp1, Serpinb2, Serpine1, Serpine2, Serpini1, Sertad1, Sertad2, Sesn1, Sesn2, Sesn3, Setdb2, Sez6, Sf1, Sfmbt1, Sfrp1, Sfxn2, Sfxn4, Sfxn5, Sgcb, Sgf29, Sgms1, Sgms2, Sgpl1, Sgpp1, Sgsm3, Sgtb, Sh2b2, Sh2b3, Sh2d4b, Sh3d19, Sh3gl3, Sh3rf1, Sh3rf3, Sh3yl1, Shb, Shbg, Shc2, Shc4, Shf, Shisa2, Shisa4, Shisa7, Shox2, Shpk, Shq1, Shroom4, Siae, Siah2, Siah3, Sidt2, Sik2, Sil1, Simc1, Sin3a, Sin3b, Sipa1, Sipa1l2, Sirt3, Siva1, Six1, Ska1, Ska3, Skic2, Skor1, Slain1, Slbp, Slc12a2, Slc12a4, Slc12a5, Slc12a6, Slc12a7, Slc13a3, Slc15a1, Slc15a4, Slc16a10, Slc16a14, Slc16a2, Slc16a6, Slc16a7, Slc17a5, Slc17a7, Slc18a1, Slc18a2, Slc19a2, Slc1a1, Slc1a5, Slc20a1, Slc20a2, Slc22a17, Slc22a18, Slc22a23, Slc22a5, Slc23a2, Slc25a1, Slc25a10, Slc25a11, Slc25a14, Slc25a16, Slc25a19, Slc25a22, Slc25a27, Slc25a28, Slc25a29, Slc25a30, Slc25a39 (PMID 33387578)
- Slc25a40, Slc25a42, Slc25a44, Slc26a11, Slc26a2, Slc26a8, Slc27a3, Slc27a4, Slc29a1, Slc29a4, Slc2a13, Slc2a4, Slc2a6, Slc2a8, Slc2a9, Slc30a1, Slc30a3, Slc30a4, Slc31a1, Slc31a2, Slc35a5, Slc35b2, Slc35e1, Slc35e2b, Slc35e3, Slc35e4, Slc35g3, Slc37a1, Slc37a2, Slc38a3, Slc39a14, Slc39a3, Slc40a1, Slc41a2, Slc41a3, Slc45a3, Slc45a4, Slc46a1, Slc46a3, Slc49a3, Slc49a4, Slc4a11, Slc4a4, Slc4a7, Slc4a8, Slc50a1, Slc52a2, Slc7a4, Slc7a6os, Slc7a8, Slc8a2, Slc8b1, Slc9a1, Slc9a2, Slc9a5, Slc9a7, Slc9a8, Slco3a1, Slco5a1, Slf2, Slfn9, Slit2, Slpi, Slx1b, Slx4, Smagp, Smap2, Smarca2, Smc2, Smg1, Smg8, Smg9, Smim13, Smim14, Smim8, Smox, Smpd1, Smpd2, Smtn, Smyd4, Snai2, Snap29, Snap47, Snap91, Snapc1, Snapc2, Sncb, Sned1, Snip1, Snph, Snrnp25, Snupn, Snx11, Snx14, Snx15, Snx18, Snx25, Snx29, Snx30, Snx5, Snx7, Snx8, Sobp, Socs1, Sod2, Sorbs1, Sorbs2, Sorcs1, Sord, Sowahc, Sox11, Sox13, Sox18, Sox8, Sp4, Spa17, Spacdr, Spag1, Spag4, Spag9, Spata1, Spata2, Spata2L, Spata9, Spc24, Spc25, Spdya, Specc1l, Spef1, Spg7, Spi1, Spib, Spice1, Spire1, Spire2, Spock3, Spon2, Spr, Sprtn, Spry1, Spryd7, Spsb3, Sptb, Sptssa, Sqstm1, Srcin1, Srd5a1, Srf, Srfbp1, Srm (PMID 33387578)
- Srr, Srrd, Ssh2, Ssna1, Sspo, Ssu72, St3gal3, St6galnac2, St8sia4, Stac2, Stard13, Stard5, Stard7, Stard9, Stat2, Stau1, Stbd1, Stim1, Stim2, Stimate, Stk10, Stk17b, Stk32c, Stk40, Stom, Stoml1, Stox1, Stpg3, Stpg4, Strada, Stradb, Stt3b, Stub1, Stx11, Stx12, Stx16, Stx1a, Stx3, Stxbp1, Stxbp4, Stxbp5, Styxl1, Suco, Sufu, Sugp2, Sult1a1, Sult4a1, Sumf2, Suox, Susd6, Suv39h1, Suv39h2, Swap70, Syap1, Syn1, Syn2, Syngr2, Syngr4, Synj1, Synm, Sys1, Syt1, Syt11, Syt12, Syt13, Syt17, Syt9, Sytl1, Sytl4, Tab3, Taf10, Taf12, Taf13, Taf1c, Taf1d, Taf5, Taf6l, Tagln3, Tango2, Taok3, Tap1, Tars3, Tas1r1, Tatdn1, Tatdn2, Tbc1d1, Tbc1d10a, Tbc1d16, Tbc1d2, Tbc1d30, Tbc1d31, Tbc1d32, Tbc1d4, Tbc1d8, Tbccd1, Tbcel, Tbl2, Tbx18, Tbx2, Tbx20, Tbx3, Tbxa2r, Tcea2, Tchhl1, Tcp11l2, Tcta, Tctn1, Tctn3, Tdp1, Tdp2, Tdrkh, Tec, Tecpr2, Tedc1, Tedc2, Tef, Tent4b, Tent5c, Terf2ip, Tesc, Tesk2, Tex15, Tex2, Tex264, Tex30, Tfap2e, Tfcp2, Tfcp2l1, Tfe3, Tgds, Tgfbr1, Tgfbr3l, Thada, Thap7, Thbs2, Thbs4, Them4, Themis2, Thnsl1, Thnsl2, Thop1, Thsd7a, Tiam1, Tiam2, Ticrr, Tigd2, Tigd3, Timm13, Timm17b, Timm50 (PMID 33387578)
- Timm8a1, Timmdc1, Tinf2, Tiprl, Tk2, Tlcd1, Tle1, Tle4, Tll2, Tlnrd1, Tm2d2, Tm2d3, Tm4sf19, Tm7sf2, Tm9sf1, Tmc7, Tmcc2, Slc9d1, Tmco5b, Tmed1, Tmed4, Tmeff1, Tmeff2, Tmem116, Tmem120a, Tmem120b, Tmem123, Tmem129, Tmem131, Tmem131l, Tmem143, Tmem144, Tmem145, Tmem14c, Tmem158, Tmem161a, Tmem161b, Tmem163, Tmem169, Tmem170a, Tmem170b, Tmem175, Tmem178b, Tmem18, Tmem181, Tmem184a, Tmem184b, Tmem19, Tmem191c, Tmem198, Tmem201, Tmem205, Pacc1, Tmem220, Tmem230, Tmem235, Tmem237, Tmem240, Slc35d4, Tmem243, Tmem25, Tmem253, Tmem255a, Tmem259, Tmem260, Tmem266, Tmem268, Tmem42, Tmem43, Tmem45a, Tmem50b, Tmem53, Tmem63b, Tmem64, Tmem65, Tmem74, Tmem86a, Tmem8b, Tmod2, Tmsb10, Tmtc1, Tmtc2, Tmtc4, Tmx2, Tmx3, Tmx4, Tnfaip6, Tnfrsf19, Tnfrsf4, Tnfsf15, Tnfsf18, Tnik, Tnk2, Tnpo2, Tnrc6c, Tob1, Tob2, Tollip, Tom1, Tom1l2, Tonsl, Top1mt, Top3a, Top3b, Tor1aip2, Tor1b, Tp53bp2, Tp53i11, Tp53i13, Tp53inp1, Tp53inp2, Tp73, Tpcn2, Tpd52l1, Tpmt, Tppp, Tpra1, Tprn, Tpst1, Tpst2, Tra2a, Traf2, Traf4, Trafd1, Traip, Trank1, Trim21, Trim23, Trim26, Trim37, Trim45, Trim62, Trim68, Trim7, Trim72, Trim9, Trmo, Tyw2, Trmt2a, Trmt9b, Trmu, Trpm1, Trpm2, Trpm4, Trpt1, Trpv2, Trpv3, Trpv4, Trpv6, Tsc22d2 (PMID 33387578)
- Tsen15, Tsen54, Tshr, Tsks, Tspan15, Tspan17, Tspan18, Tspan33, Tspan5, Tsr3, Tssk6, Ttbk2, Ttc17, Ttc19, Ttc39b, Ttc39c, Ttc7a, Ttc9, Ttll1, Ttll3, Ttll7, Ttpa, Ttpal, Ttyh2, Tuba4a, Tuba8, Tubb2a, Tubb2b, Tubb3, Tubb4b, Tubb6, Tube1, Tubg1, Tubg2, Tubgcp4, Tubgcp6, Tuft1, Tulp3, Tusc2, Tusc3, Tvp23b, Twf2, Txlng, Txndc11, Txndc16, Txndc17, Txnip, Txnl4b, Tymp, Tysnd1, Uap1, Uba5, Uba6, Ubac1, Ubald1, Ubash3b, Ubb, Ube2a, Ube2b, Ube2g1, Ube2g2, Ube2m, Ube2o, Ube2ql1, Ube2s, Ube2t, Ubn1, Ubn2, Ubp1, Ubr7, Ubtd1, Ubxn2b, Uchl3, Uck1, Ugt8, Uhrf1, Ulk1, Ulk2, Umps, Unc119, Unc13a, Unc13b, Unc5b, Upf3b, Upp1, Uqcrq, Uros, Usb1, Ushbp1, Usp11, Usp12, Usp18, Usp2, Usp20, Usp22, Usp25, Usp27x, Usp28, Usp31, Usp37, Usp38, Usp44, Usp45, Usp49, Usp53, Usp8, Ust, Uvssa, Vamp1, Vax2, Vcan, Vcf2, Vegfa, Vegfc, Vgll3, Vhl, Vldlr, Vom2r44, Vps25, Vps37b, Vps8, Vrk1, Vrk3, Vsig10l, Vsnl1, Vsx2, Vtcn1, Vwa2, Vwa5b2, Wasf1, Wbp4, Wdcp, Wdfy2, Wdhd1, Wdr17, Wdr25, Wdr27, Wdr31, Wdr47, Wdr54, Wdr62, Wdr7, Wdr70, Wdr82, Wdr89, Wdr90, Wdr91, Wdr93, Wfikkn1, Wfs1 (PMID 33387578)
- Whrn, Wipf2, Wnk2, Wnk4, Wnt11, Wnt4, Wnt6, Wnt9a, Wrap53, Wsb2, Wwp1, Wwtr1, Xkr4, Xkr5, Xkr6, Xkr8, Xpc, Xpr1, Xrcc2, Xrcc3, Xrcc4, Xrcc6, Xylb, Xylt2, Ybx1, Ybx1-ps20, Ybx2, Yod1, Ypel1, Ypel3, Ypel5, Zbed4, Zbtb11, Zbtb16, Zbtb18, Zbtb21, Zbtb24, Zbtb25, Zbtb41, Zbtb42, Zbtb43, Zbtb48, Zbtb5, Zbtb9, Zc2hc1a, Zc3h10, Zc3h12b, Zc3h12c, Zc3h6, Zc3h8, Zcchc14, Zcchc17, Zcchc2, Zcchc24, Zdbf2, Zdhhc1, Zdhhc12, Zdhhc14, Zdhhc2, Zdhhc21, Zdhhc24, Zfand1, Zfand2b, Zfand4, Zfand5, Zfhx2, Zbtb35, Zfp142, Zfp213, Zfp248, Zfp287, Zfp296, Zfp318, Zfp319, Zfp324, Zfp346, Zfp35, Zfp365, Zfp367, Zfp398, Zfp414, Zfp438, Zfp473, Zfp511, Zfp516, Zfp521, Zfp523, Zfp526, Zfp597, Zfp598, Zfp641, Zfp647, Zfp667, Zfp672, Zfp688, Zfp697, Zfp707l1, Zfp709l1, Zfp746, Zfp764, Zfp772, Zfp78, Zfp780b-ps1, Zfp800, Zfp804a, Zfp868, ZFP872, Zfp879, Zfp9, Zfp954, Zfp956, Zfp964, Zfyve19, Zfyve27, Zfyve28, Zgrf1, Zhx3, Zkscan1, Zkscan7, Zmat1, Zmym2, Zmym5, Zmynd12, Zmynd19, Znf846, Znfx1, Znrf1, Znrf2, Zpbp2, Zranb1, Zranb3, Zrsr2, Zscan25, Zswim1, Zswim3, Zswim4, Zswim5, Zswim6, Zswim7, Zwilch, Zwint, Zxdc, Zyg11b (PMID 33387578)
- Abhd15, Acer2, Aco2, Acot2, Acot4, Aig1, Ankrd33b, Arl4a, Atf4, Atp6v1c2, Bach1, Bhmt, Btbd19, Bzw2, Ca12, Card10, Cdkn1a, Cemip, Chd1l, Cirbp, Cited4, Coq10b, Cpt2, Ctps1, Cyp8b1, Dcaf13, Ddx21, Dhdds, Dipk1c, Disp1, Dnah17, Ech1, Eif2b3, Ell2, Etfrf1, Etnppl, F3, Fam180a, Fbxo31, Fgf21, Fkbp5, Fmo2, Fmo3, Ftl1, Ftsj3, C1h19orf48, Gadd45b, Gnat1, Got1, Gpat3, Gpatch4, Ier3, Il17rb, Irak1bp1, Krt23, Lpin1, Maff, Map3k6, Mat1a, Mt2, Mtss1, Ndufaf4, Nfkbiz, Nle1, Nnmt, Nolc1, Osgin1, Otud6b, Paqr3, Pdlim2, Pip4p2, Plin2, Plin5, Plk3, Pnpla2, Polg2, Ppcs, Ppp1r3g, Pptc7, Prickle1, Pxmp4, Rnf151, Rrp12, Samd4a, Sdc4, Slc1a4, Slc25a15, Slc25a25, Slc25a32, Slc25a33, Slc35g1, Slc3a2, Spring1, Spsb4, Sult1b1, Tcim, Timm9, Tmem41a, Tnfrsf1a, Tnfrsf21, Tomm40, Tor3a, Trim24, Trim36, Trub1, Upp2, Wdr43, Yars1, Zbtb8b, Zfand2a, Zfp189, Zfp354a, Zfp418, Zfp612, Zfp703, Zfp867 (PMID 32479839)
- Abca13, Abcc4, Acyp1, Adat2, Adm2, Ak2-ps3, Angptl8, Arl4d, Asns, Bex4, Bhlha15, Ca2, Cavin3, Cbln3, Ccdc57, Ccdc92, Ccnb1ip1, Cd99l2, Celsr3, Chst1, Coro6, Creg1, Cryl1, Csmd1, Ddit4, Ddit4l, Draxin, Dusp13b, Ears2l1, Entpd5, Ephx1, Epm2a, F2rl2, Fam120c, Fam13c, Fam24a, Fam72a, Foxp2, Ftl1l7, Fut1, Gas5, Gsta3, Gstm1, Htatip2, Ikbkg, Kcnip2, Kcnk16, Kcnmb1, Magi2, Me1, Mesp2, Mgst2, Mif, Mix23, Mroh2a, Mthfd2, Myh7b, Nat8f4, Ncf2, Necab2, Otoa, Panx2, Phgdh, Pir, Psat1, Psmb3l2, Pycr1, Reep6, Ropn1, Scgb3a1, Scrt2, Sftpd, Slc16a5, Slc17a3, Slc22a12, Slc5a4b, Slc7a1, Slc7a11, Slc7a5, Snurf, Spsb1, Svop, Taf4b, Tafa4, Them5, Timd4, Tmprss5, Traf1, Trim54, Trim80, Triml1, Tsku, Ugdh, Ugt2b1, Ugt2b34, Ugt2b34l1, Vom1r99, Zfp286a, ZFP773 (PMID 30723492)
- Mir101-2, Mir101a, Mir103a1, Mir103a2, Mir107, Mir1247, Mir1249, Mir125b1, Mir125b2, Mir126b, Mir130b, Mir141, Mir144, Mir146b, Mir148a, Mir152, Mir155, Mir182, Mir183, Mir192, Mir193, Mir193b, Mir194-1, Mir194-2, Mir195, Mir200a, Mir203, Mir20a, Mir21, Mir210, Mir22, Mir221, Mir23b, Mir26b, Mir27b, Mir293, Mir29a, Mir29c, Mir29c-2, Mir30a, Mir30c2, Mir30d, Mir30e, Mir31, Mir320a, Mir345, Mir3473, Mir34a, Mir3559, Mir361, Mir362, Mir365b, Mir374b, Mir375, Mir378, Mir378b, Mir429, Mir455, Mir466b-1, Mir466b-2, Mir466b-3, Mir466b-4, Mir466c, Mir497, Mir499a, Mir505, Mir582, Mir598, Mir598-2, Mir664-2, Mir665, Mir671, Mir674, Mir802, Mir872, Mir92a1, Mir99a, Mirlet7f2, Mirlet7g, Scarna15, Scarna3, Snora36c (PMID 27397436)
- Abcb1b, Acsm2, Aldh1a1, ALDH1A4, Bag3, Ca2, Chac1, Dnaja4, Dnajb1, Dusp1, Dusp5, Egr1, G6pd, Gbp2, Hmgcr, Hsp90aa1, Hspa1a, Hspa1b, Hspb8, Hsph1, Ier2, Ifrd1, Jun, Klf6, Mdm2, Mx2, Nap1l1, Nop56, Pla2g12a, Por, Srxn1, Tnfrsf12a, Trib3 (PMID 17202762)
